Possible Homo sapiens genes, matched automatically to the figure's text: SGK1, CCR7, CD70, CD80, CD86, CD40

Caption: During salt-sensitive hypertension, excess sodium (Na+) enters the DC through sodium transporters to activate DCs. Activating the serum/glucocorticoid kinase1 (SGK1) salt sensing kinase induces the NF-κB signaling pathway and fosters DC maturation. The mineralocorticoid receptor (MR) on DCs drives IL-6 release to activate T cells. By contrast, the ubiquitin editor A20 in dendritic cells restrains NF-κB-dependent DC maturation. When DCs mature, C-C Motif chemokine receptor 7 (CCR7) and costimulatory molecules including CD40, CD70, CD80, CD86 are expressed on the DC surface to guide DC interactions with the T cell receptor. Sodium transporters, the MR, SGK1, and A20 are potential targets for restraining DC activation and limiting the severity of immune-mediated hypertension.
Paper: The Immune System in Hypertension: A Lost Shaker of Salt. Xiaohan Lu, et al. Hypertension. ;79(7):1339-1347. PMC9248984, F3
Pathway figure: Targets for limiting DC maturation / activation
